Animal grouping and drug treatment
Gaseous signal molecule SO2 regulates autophagy through PI3K/AKT pathway inhibits cardiomyocyte apoptosis and improves myocardial fibrosis in rats with type II diabetes. Junxiong Zhao, et al. Korean J Physiol Pharmacol. 2022 Nov 1;26(6):541-556. PMC9614393, F1

Sprague–Dawley (SD) rats were administered with 8 weeks of different dietary interventions followed by intraperitoneal injection of streptozotocin (STZ) or citric acid-sodium citrate buffer, and the dietary treatment was continued for 8 weeks after the successful establishment of the diabetic rats model, meanwhile intraperitoneal injection of exogenous sulfur dioxide (SO2) donor (Na2SO3/NaHSO3) or equivalent saline for 8 weeks. DC, diabetic cardiomyopathy.
